# acetyl esterase (EC:3.1.1.-) (aes, b0476, UniProt P23872)

Organism: Escherichia coli K-12 MG1655
EC: 3.1.1.-

## Reactions
4-Sulfolactone + Water <=> HSO3- + 2-Maleylacetate + Hydrogen ion
Ecgonine methyl ester + Water <=> Ecgonine + Methanol
4-Hydroxyphenyl-4-hydroxybenzoate + Water <=> 4-Hydroxybenzoic acid + Hydroquinone

## Metabolites
2-Maleylacetate; 4-Hydroxybenzoic acid; Hydrogen ion; Hydroquinone; Methanol; Water